A drug

Properties
- Formula: C12H18ClNO. HCl
- Exact mass: 263.0844
- Mol weight: 264.19

Efficacy
- Bronchodilator, beta2-Adrenergic receptor agonist

Targets
- ADRB2

Pathways of the targets
- Calcium signaling pathway (hsa04020)
- cAMP signaling pathway (hsa04024)
- Neuroactive ligand-receptor interaction (hsa04080)

Class
- Cardiovascular agent
- DG01456  Adrenergic receptor agonist
- DG01455  beta-Adrenergic receptor agonist
- DG01452  beta2-Adrenergic receptor agonist

Name of this drug: Tulobuterol hydrochloride (JP19)
KEGG drug D01362
Also called: Hokunalin (TN); Respacal (TN)

Classification
- Anatomical Therapeutic Chemical (ATC) classification > R RESPIRATORY SYSTEM > R03 DRUGS FOR OBSTRUCTIVE AIRWAY DISEASES > R03A ADRENERGICS, INHALANTS > R03AC Selective beta-2-adrenoreceptor agonists > R03AC11 Tulobuterol
- Anatomical Therapeutic Chemical (ATC) classification > R RESPIRATORY SYSTEM > R03 DRUGS FOR OBSTRUCTIVE AIRWAY DISEASES > R03C ADRENERGICS FOR SYSTEMIC USE > R03CC Selective beta-2-adrenoreceptor agonists > R03CC11 Tulobuterol
- Therapeutic category of drugs in Japan > 2  Agents affecting individual organs > 22  Respiratory organ agents > 225  Bronchodilators > 2259  Others
- Drug groups > Cardiovascular agent > DG01456  Adrenergic receptor agonist > DG01455  beta-Adrenergic receptor agonist > DG01452  beta2-Adrenergic receptor agonist > DG01050  Tulobuterol
- Target-based classification of drugs > G Protein-coupled receptors > Rhodopsin family > Adrenaline > ADRB2
- Drugs listed in the Japanese Pharmacopoeia > Chemicals

Comment
- Phenethylamine derivative
- Same as: C12798
- Therapeutic category: 2259
- ATC code: R03AC11 R03CC11
- Chemical structure group: DG01050
- Product (DG01050): D02151<JP> D01362<JP>

Cross-references
- CAS: 56776-01-3
- PubChem: 7848425
- ChEBI: 32272
- LigandBox: D01362
- NIKKAJI: J215.395E
